Oleic Acid (part 2 of 2)
Rattus norvegicus, Comparative Toxicogenomics Database, MeSH D019301

- quercetin 3-O-glucuronide inhibits the reaction [[Oleic Acid co-treated with Palmitic Acid] results in increased expression of TNF protein] (PMID 26190035)
- [Oleic Acid co-treated with Palmitic Acid co-treated with Ethanol] results in decreased expression of UCP2 protein (PMID 26854922)
- [Oleic Acid co-treated with Palmitic Acid] results in decreased expression of UCP2 mRNA (PMID 25048947)
- [Oleic Acid co-treated with Palmitic Acid] results in increased expression of UCP2 mRNA (PMID 25048947)
- [Oleic Acid co-treated with Palmitic Acid] results in increased expression of UCP2 protein (PMID 25048947)
- tetrabromobisphenol A promotes the reaction [[Oleic Acid co-treated with Palmitic Acid] results in increased expression of UCP2 mRNA] (PMID 25048947)
- tetrabromobisphenol A promotes the reaction [[Oleic Acid co-treated with Palmitic Acid] results in increased expression of UCP2 protein] (PMID 25048947)
- Triiodothyronine promotes the reaction [[Oleic Acid co-treated with Palmitic Acid] results in increased expression of UCP2 mRNA] (PMID 25048947)
- Triiodothyronine promotes the reaction [[Oleic Acid co-treated with Palmitic Acid] results in increased expression of UCP2 protein] (PMID 25048947)

Effects on cell and tissue processes:
- Bile Acids and Salts analog inhibits the reaction [Oleic Acid results in decreased aerobic respiration], in Liver, Hepatocytes, Cells, Cultured (PMID 32738331)
- Oleic Acid results in decreased aerobic respiration, in Liver, Hepatocytes, Cells, Cultured (PMID 32738331)
- IRS2 inhibits the reaction [Oleic Acid results in increased apoptotic process], in Insulin-Secreting Cells, Cell Line (PMID 14604813)
- IRS2 inhibits the reaction [[Oleic Acid results in increased apoptotic process] which results in increased cleavage of CASP9 protein], in Insulin-Secreting Cells, Cell Line (PMID 14604813)
- IRS4 inhibits the reaction [Oleic Acid results in increased apoptotic process], in Insulin-Secreting Cells, Cell Line (PMID 14604813)
- [Oleic Acid co-treated with Palmitic Acid] results in increased apoptotic process, in Hepatocytes, Cells, Cultured (PMID 26190035)
- Oleic Acid promotes the reaction [IRS2 mutant form results in increased apoptotic process], in Insulin-Secreting Cells, Cell Line (PMID 14604813)
- Oleic Acid results in increased apoptotic process, in Insulin-Secreting Cells, Cell Line (PMID 14604813)
- [Oleic Acid results in increased apoptotic process] which results in increased cleavage of CASP9 protein, in Insulin-Secreting Cells, Cell Line (PMID 14604813)
- quercetin 3-O-glucuronide inhibits the reaction [[Oleic Acid co-treated with Palmitic Acid] results in increased apoptotic process], in Hepatocytes, Cells, Cultured (PMID 26190035)
- [Oleic Acid co-treated with Palmitic Acid] promotes the reaction [Chlorpyrifos results in decreased carboxylic ester hydrolase activity], in Hepatocytes, Cell Line, Transformed (PMID 35151815)
- Metformin inhibits the reaction [Oleic Acid results in decreased cellular metabolic process], in Liver, Cell Line, Transformed (PMID 39746502)
- Oleic Acid results in decreased cellular metabolic process, in Liver, Cell Line, Transformed (PMID 39746502)
- oxymatrine inhibits the reaction [Oleic Acid results in decreased cellular metabolic process], in Liver, Cell Line, Transformed (PMID 39746502)
- Metformin inhibits the reaction [[Oleic Acid affects cholesterol metabolic process] which results in increased abundance of Cholesterol], in Liver, Cell Line, Transformed (PMID 39746502)
- Oleic Acid affects cholesterol metabolic process, in Liver, Cell Line, Transformed (PMID 39746502)
- [Oleic Acid affects cholesterol metabolic process] which results in increased abundance of Cholesterol, in Liver, Cell Line, Transformed (PMID 39746502)
- oxymatrine inhibits the reaction [[Oleic Acid affects cholesterol metabolic process] which results in increased abundance of Cholesterol], in Liver, Cell Line, Transformed (PMID 39746502)
- [Fluorocarbons results in decreased fatty acid homeostasis] which results in decreased abundance of Oleic Acid, in Testis (PMID 34081457)
- [Benzo(a)pyrene affects fatty acid metabolic process] which results in decreased abundance of Oleic Acid, in Lung (PMID 36736873)
- [bisphenol A affects fatty acid metabolic process] which results in increased abundance of Oleic Acid, in Testis (PMID 36835180)
- [Vorinostat affects fatty acid metabolic process] which results in increased abundance of Oleic Acid, in Serum (PMID 28084089)
- Dexamethasone inhibits the reaction [[Oleic Acid affects glutathione metabolic process] which results in decreased abundance of Glutathione], in Lung (PMID 37696682)
- gossypin inhibits the reaction [[Oleic Acid affects glutathione metabolic process] which results in decreased abundance of Glutathione], in Lung (PMID 37696682)
- Oleic Acid affects glutathione metabolic process, in Lung (PMID 37696682)
- [Oleic Acid affects glutathione metabolic process] which results in decreased abundance of Glutathione, in Lung (PMID 37696682)
- Oleic Acid results in increased lactate dehydrogenase activity, in Plasma (PMID 20804650)
- Oleic Acid results in increased lactate dehydrogenase activity, in Heart (PMID 20804650)
- Oleic Acid results in increased lactate dehydrogenase activity, in Lung (PMID 20804650)
- Oleic Acid results in increased lactate dehydrogenase activity, in Brain (PMID 20804650)
- Oleic Acid results in increased lactate dehydrogenase activity, in Kidney (PMID 20804650)
- Oleic Acid results in increased lactate dehydrogenase activity, in Intestine, Small (PMID 20804650)
- Oleic Acid results in increased lactate dehydrogenase activity, in Liver (PMID 20804650)
- Bezafibrate inhibits the reaction [[Oleic Acid co-treated with Palmitic Acid] results in increased lipid biosynthetic process], in Hepatocytes, Cells, Cultured (PMID 26190035)
- [Oleic Acid co-treated with Palmitic Acid] results in increased lipid biosynthetic process, in Hepatocytes, Cells, Cultured (PMID 26190035)
- quercetin 3-O-glucuronide inhibits the reaction [[Oleic Acid co-treated with Palmitic Acid] results in increased lipid biosynthetic process], in Hepatocytes, Cells, Cultured (PMID 26190035)
- [Oleic Acid co-treated with Palmitic Acid co-treated with Ethanol] results in increased lipid catabolic process, in Liver, Cell Line, Tumor (PMID 26854922)
- [Oleic Acid co-treated with Palmitic Acid] results in increased lipid catabolic process, in Liver, Cell Line, Tumor (PMID 26854922)
- Metformin inhibits the reaction [Oleic Acid results in increased lipid droplet formation], in Liver, Cell Line, Transformed (PMID 39746502)
- [Oleic Acid co-treated with Palmitic Acid] results in increased lipid droplet formation, in Liver, Cell Line, Tumor, Intracellular Space (PMID 25048947)
- [Oleic Acid co-treated with Palmitic Acid] results in increased lipid droplet formation, in Hepatocytes, Cell Line, Transformed (PMID 35151815)
- [Oleic Acid co-treated with Palmitic Acid] results in increased lipid droplet formation, in Hepatocytes, Cells, Cultured (PMID 35151815)
- Oleic Acid results in increased lipid droplet formation, in Liver, Cell Line, Transformed (PMID 39746502)
- oxymatrine inhibits the reaction [Oleic Acid results in increased lipid droplet formation], in Liver, Cell Line, Transformed (PMID 39746502)
- tetrabromobisphenol A inhibits the reaction [[Oleic Acid co-treated with Palmitic Acid] results in increased lipid droplet formation], in Liver, Cell Line, Tumor, Intracellular Space (PMID 25048947)
- Triiodothyronine inhibits the reaction [[Oleic Acid co-treated with Palmitic Acid] results in increased lipid droplet formation], in Liver, Cell Line, Tumor, Intracellular Space (PMID 25048947)
- [Acetaminophen affects lipid metabolic process] which results in increased abundance of Oleic Acid, in Plasma (PMID 32479839)
- [ammonium 2,3,3,3-tetrafluoro-2-(heptafluoropropoxy)-propanoate affects lipid metabolic process] which results in increased abundance of Oleic Acid, in Liver (PMID 38583503)
- [bromobenzene affects lipid metabolic process] which results in increased abundance of Oleic Acid, in Plasma (PMID 32479839)
- [daidzein affects lipid metabolic process] which affects the abundance of Oleic Acid, in Plasma (PMID 39954026)
- Bile Acids and Salts analog inhibits the reaction [Oleic Acid results in increased lipid oxidation], in Liver, Hepatocytes, Cells, Cultured (PMID 32738331)
- Bile Acids and Salts analog inhibits the reaction [[Oleic Acid results in increased lipid oxidation] which results in increased abundance of Malondialdehyde], in Liver, Hepatocytes, Cells, Cultured (PMID 32738331)
- Dexamethasone inhibits the reaction [[Oleic Acid results in increased lipid oxidation] which results in increased abundance of Lipid Peroxides], in Lung (PMID 37696682)
- gossypin inhibits the reaction [[Oleic Acid results in increased lipid oxidation] which results in increased abundance of Lipid Peroxides], in Lung (PMID 37696682)
- Oleic Acid results in increased lipid oxidation, in Liver, Hepatocytes, Cells, Cultured (PMID 32738331)
- Oleic Acid results in increased lipid oxidation, in Lung (PMID 37696682)
- [Oleic Acid results in increased lipid oxidation] which results in increased abundance of Lipid Peroxides, in Lung (PMID 37696682)
- [Oleic Acid results in increased lipid oxidation] which results in increased abundance of Malondialdehyde, in Liver, Hepatocytes, Cells, Cultured (PMID 32738331)
- [Sodium Fluoride affects metabolic process] which results in increased abundance of Oleic Acid, in Serum (PMID 34089294)
- [Streptozocin affects monounsaturated fatty acid biosynthetic process] which results in decreased abundance of Oleic Acid, in Intestines (PMID 31009641)
- Zinc inhibits the reaction [[Streptozocin affects monounsaturated fatty acid biosynthetic process] which results in decreased abundance of Oleic Acid], in Intestines (PMID 31009641)
- Oleic Acid results in increased negative regulation of cell population proliferation, in Liver, Hepatocytes, Cells, Cultured (PMID 32738331)
- nonachlor promotes the reaction [Oleic Acid results in increased negative regulation of triglyceride transport], in Liver, Hepatocytes, Cells, Cultured (PMID 29964320)
- nonachlor promotes the reaction [[Oleic Acid results in increased negative regulation of triglyceride transport] which results in increased secretion of Triglycerides], in Liver, Hepatocytes, Cells, Cultured (PMID 29964320)
- Oleic Acid results in increased negative regulation of triglyceride transport, in Liver, Hepatocytes, Cells, Cultured (PMID 29964320)
- [Oleic Acid results in increased negative regulation of triglyceride transport] which results in increased secretion of Triglycerides, in Liver, Hepatocytes, Cells, Cultured (PMID 29964320)
- etomoxir inhibits the reaction [Bile Acids and Salts analog inhibits the reaction [Oleic Acid results in increased positive regulation of cell population proliferation]], in Liver, Hepatocytes, Cells, Cultured (PMID 32738331)
- Bile Acids and Salts analog inhibits the reaction [Oleic Acid results in increased positive regulation of sequestering of triglyceride], in Liver, Hepatocytes, Cells, Cultured (PMID 32738331)
- obeticholic acid inhibits the reaction [Oleic Acid results in increased positive regulation of sequestering of triglyceride], in Liver, Hepatocytes, Cells, Cultured (PMID 32738331)
- Oleic Acid results in increased positive regulation of sequestering of triglyceride, in Liver, Hepatocytes, Cells, Cultured (PMID 32738331)
- triacsin C inhibits the reaction [Oleic Acid results in increased positive regulation of sequestering of triglyceride], in Liver, Hepatocytes, Cells, Cultured (PMID 32738331)
- [lard affects regulation of fatty acid metabolic process] which results in increased abundance of Oleic Acid, in Mammary Glands, Animal (PMID 26115784)
- [Tetrachlorodibenzodioxin results in increased regulation of fatty acid metabolic process] which results in increased abundance of Oleic Acid, in Liver (PMID 28487374)
- [Tetrachlorodibenzodioxin results in increased regulation of fatty acid metabolic process] which results in increased abundance of Oleic Acid, in Serum (PMID 28487374)
- [Thioacetamide affects regulation of fatty acid metabolic process] which results in decreased abundance of Oleic Acid, in Serum (PMID 26222700)
- [Thioacetamide affects regulation of fatty acid metabolic process] which results in increased abundance of Oleic Acid, in Liver (PMID 26222700)
- [Vitamin E affects regulation of metabolic process] which results in increased abundance of Oleic Acid, in Serum (PMID 28923436)
- Dexamethasone inhibits the reaction [Oleic Acid results in decreased superoxide dismutase activity], in Lung (PMID 37696682)
- gossypin inhibits the reaction [Oleic Acid results in decreased superoxide dismutase activity], in Lung (PMID 37696682)
- Oleic Acid results in decreased superoxide dismutase activity, in Lung (PMID 37696682)
- Bezafibrate inhibits the reaction [[Oleic Acid co-treated with Palmitic Acid] results in increased triglyceride biosynthetic process], in Hepatocytes, Cells, Cultured (PMID 26190035)
- [INS1 protein co-treated with Glucose] promotes the reaction [[Oleic Acid co-treated with Linoleic Acid] results in increased triglyceride biosynthetic process], in Hepatocytes, Cell Line (PMID 28552552)
- [Oleic Acid co-treated with Linoleic Acid] results in increased triglyceride biosynthetic process, in Pancreas, Cell Line, Tumor (PMID 28552552)
- [Oleic Acid co-treated with Linoleic Acid] results in increased triglyceride biosynthetic process, in Hepatocytes, Cell Line (PMID 28552552)
- [Oleic Acid co-treated with Palmitic Acid] results in increased triglyceride biosynthetic process, in Hepatocytes, Cells, Cultured (PMID 26190035)
- quercetin 3-O-glucuronide inhibits the reaction [[Oleic Acid co-treated with Palmitic Acid] results in increased triglyceride biosynthetic process], in Hepatocytes, Cells, Cultured (PMID 26190035)
- Metformin inhibits the reaction [[Oleic Acid affects triglyceride metabolic process] which results in increased abundance of Triglycerides], in Liver, Cell Line, Transformed (PMID 39746502)
- Oleic Acid affects triglyceride metabolic process, in Liver, Cell Line, Transformed (PMID 39746502)
- [Oleic Acid affects triglyceride metabolic process] which results in increased abundance of Triglycerides, in Liver, Cell Line, Transformed (PMID 39746502)
- [Oleic Acid co-treated with Palmitic Acid] affects triglyceride metabolic process, in Liver, Cell Line, Tumor, Intracellular Space (PMID 25048947)
- [[Oleic Acid co-treated with Palmitic Acid] affects triglyceride metabolic process] which results in increased abundance of Triglycerides, in Liver, Cell Line, Tumor, Intracellular Space (PMID 25048947)
- [[[Oleic Acid co-treated with Palmitic Acid] affects triglyceride metabolic process] which results in increased abundance of Triglycerides] which results in increased secretion of Triglycerides, in Liver, Cell Line, Tumor, Intracellular Space (PMID 25048947)
- oxymatrine inhibits the reaction [[Oleic Acid affects triglyceride metabolic process] which results in increased abundance of Triglycerides], in Liver, Cell Line, Transformed (PMID 39746502)
- tetrabromobisphenol A inhibits the reaction [[[Oleic Acid co-treated with Palmitic Acid] affects triglyceride metabolic process] which results in increased abundance of Triglycerides], in Liver, Cell Line, Tumor, Intracellular Space (PMID 25048947)
- tetrabromobisphenol A inhibits the reaction [[[[Oleic Acid co-treated with Palmitic Acid] affects triglyceride metabolic process] which results in increased abundance of Triglycerides] which results in increased secretion of Triglycerides], in Liver, Cell Line, Tumor, Intracellular Space (PMID 25048947)
- Triiodothyronine inhibits the reaction [[[Oleic Acid co-treated with Palmitic Acid] affects triglyceride metabolic process] which results in increased abundance of Triglycerides], in Liver, Cell Line, Tumor, Intracellular Space (PMID 25048947)
- Triiodothyronine inhibits the reaction [[[[Oleic Acid co-treated with Palmitic Acid] affects triglyceride metabolic process] which results in increased abundance of Triglycerides] which results in increased secretion of Triglycerides], in Liver, Cell Line, Tumor, Intracellular Space (PMID 25048947)
- Halothane inhibits the reaction [Oleic Acid results in increased vasoconstriction], in Coronary Vessels (PMID 8694307)
- Isoflurane promotes the reaction [Oleic Acid results in increased vasoconstriction], in Coronary Vessels (PMID 8694307)
- Oleic Acid results in increased vasoconstriction, in Coronary Vessels (PMID 8694307)
